Ren2 (MGI:MGI:97899)
Organism: Mus musculus
Type: Gene Ontology causal activity model

Annotated activities:
- Ren2 has endopeptidase activity [direct assay: PMID 19307186]
- Ren2 acts causally upstream of or within positive regulation of blood pressure [direct assay: PMID 19307186]
Other statements:
- Ren2 (located in extracellular region) [direct assay: PMID 19307186]